SOST (sclerostin)
Homo sapiens, CollecTRI2

Regulator class: candidate transcription cofactor
Content: signed links from curated resources and from text mining of abstracts (ExTRI2); counts in brackets are statements of an increase or a decrease

Activated targets (21):
- ALPL (alkaline phosphatase, biomineralization associated): ExTRI2; PMID 37919715
- BTF3P11 (basic transcription factor 3 pseudogene 11): ExTRI2; PMID 25030653, 33148174
- CDKN1A (cyclin dependent kinase inhibitor 1A): ExTRI2; PMID 30356963
- CDKN2A (cyclin dependent kinase inhibitor 2A): ExTRI2; PMID 30356963
- CEBPB (CCAAT enhancer binding protein beta): ExTRI2; PMID 26553151
- CXCL12 (C-X-C motif chemokine ligand 12): ExTRI2; PMID 22434688
- ESR1 (estrogen receptor 1): ExTRI2; PMID 30257098
- FGF23 (fibroblast growth factor 23): ExTRI2 (5 up, 3 down); PMID 35284773, 23530237, 25352227, 34537437, 21726676, 35909535, 35216216, 31743490 and 2 more
- GJA1 (gap junction protein alpha 1): ExTRI2; PMID 35762300
- IL17A (interleukin 17A): ExTRI2; PMID 30041240
- LPL (lipoprotein lipase): ExTRI2; PMID 30041240
- MSX2 (msh homeobox 2): ExTRI2; PMID 15024046
- MTOR (mechanistic target of rapamycin kinase): ExTRI2; PMID 36087347
- PDGFRB (platelet derived growth factor receptor beta): ExTRI2; PMID 26587226
- PPARG (peroxisome proliferator activated receptor gamma): ExTRI2; PMID 30041240
- PTGS2 (prostaglandin-endoperoxide synthase 2): ExTRI2; PMID 37919715
- SP7 (Sp7 transcription factor): ExTRI2; PMID 30257098
- TNF (tumor necrosis factor): ExTRI2 (2 up, 0 down); PMID 35762300, 24286133
- TNFRSF11A (TNF receptor superfamily member 11a): ExTRI2; PMID 21991382
- TNFSF11 (TNF superfamily member 11): ExTRI2 (14 up, 1 down); PMID 23951428, 28618255, 31341915, 25605937, 22829171, 21991382, 33148174, 31168982 and 6 more
- TP53 (tumor protein p53): ExTRI2; PMID 30356963

Repressed targets (48):
- IL6 (interleukin 6): ExTRI2 (1 up, 1 down); PMID 35762300, 37919715
- ENPP2 (ectonucleotide pyrophosphatase/phosphodiesterase 2): ExTRI2; PMID 28928248
- MMP3 (matrix metallopeptidase 3): ExTRI2 (0 up, 2 down); PMID 30071108
- AXIN2 (axin 2): ExTRI2 (1 up, 1 down); PMID 26056071, 21436889
- DMP1 (dentin matrix acidic phosphoprotein 1): ExTRI2 (1 up, 2 down); PMID 26456319, 25030653, 28607813
- CTNNB1 (catenin beta 1): ExTRI2 (2 up, 11 down); PMID 37121919, 32134561, 24211207, 28239825, 28246931, 19419300, 36685192, 28485721 and 5 more
- LEF1 (lymphoid enhancer binding factor 1): ExTRI2; PMID 33339872
- MYC (MYC proto-oncogene, bHLH transcription factor): ExTRI2 (0 up, 3 down); PMID 28246931, 28485721, 33553429
- BGLAP (bone gamma-carboxyglutamate protein): ExTRI2 (2 up, 6 down); PMID 28239825, 19292615, 30041240, 21952235, 29653294, 32777114, 22610320
- ROBO2 (roundabout guidance receptor 2): ExTRI2; PMID 28928248
- LRP5 (LDL receptor related protein 5): ExTRI2 (0 up, 4 down); PMID 31585407, 28647818, 33164872, 18521528, 24225945
- CRP (C-reactive protein): ExTRI2; PMID 23062122
- BMP6 (bone morphogenetic protein 6): ExTRI2; PMID 12702725
- MMP2 (matrix metallopeptidase 2): ExTRI2; PMID 28485721
- PPARGC1A (PPARG coactivator 1 alpha): ExTRI2; PMID 30873124
- TNFRSF11B (TNF receptor superfamily member 11b): ExTRI2 (3 up, 5 down); PMID 37121919, 22829171, 27163932, 27774939, 24357520, 8089248, 21991382, 21140374
- UCP1 (uncoupling protein 1): ExTRI2 (3 up, 1 down); PMID 27653320, 30873124
- SPP1 (secreted phosphoprotein 1): ExTRI2; PMID 30041240
- RUNX2 (RUNX family transcription factor 2): ExTRI2 (3 up, 7 down); PMID 19292615, 31168982, 30071108, 30735798, 37919715, 35762300, 30257098, 33553429 and 1 more
- LRP4 (LDL receptor related protein 4): ExTRI2 (1 up, 2 down); PMID 34857885, 36606556, 21471202, 35099616, 30077757
- WNT4 (Wnt family member 4): ExTRI2; PMID 31235257
- MMP13 (matrix metallopeptidase 13): ExTRI2 (0 up, 2 down); PMID 30071108
- SOX9 (SRY-box transcription factor 9): ExTRI2 (2 up, 1 down); PMID 30071108, 23994639
- CCN3 (cellular communication network factor 3): ExTRI2; PMID 28928248
- PTH (parathyroid hormone): ExTRI2; PMID 29476877, 33841862, 23530237
- BMP7 (bone morphogenetic protein 7): ExTRI2 (0 up, 2 down); PMID 12702725, 20952383
- PRDM16 (PR/SET domain 16): ExTRI2; PMID 30873124
- CYP27A1 (cytochrome P450 family 27 subfamily A member 1): ExTRI2 (0 up, 2 down); PMID 28239825
- MALAT1 (metastasis associated lung adenocarcinoma transcript 1): ExTRI2 (0 up, 2 down); PMID 27600237
- MAPK14 (mitogen-activated protein kinase 14): ExTRI2; PMID 27089204
- NOTUM (notum, palmitoleoyl-protein carboxylesterase): ExTRI2; PMID 34223673
- MMP7 (matrix metallopeptidase 7): ExTRI2; PMID 28246931
- IL1B (interleukin 1 beta): ExTRI2; PMID 37919715
- GLI1 (GLI family zinc finger 1): ExTRI2; PMID 32652075
- MMP9 (matrix metallopeptidase 9): ExTRI2; PMID 28485721
- LRP6 (LDL receptor related protein 6): ExTRI2 (1 up, 1 down); PMID 33164872, 28267633, 23638027
- CCND1 (cyclin D1): ExTRI2 (1 up, 2 down); PMID 27163932, 28246931, 28485721
- TH (tyrosine hydroxylase): ExTRI2; PMID 36042979
- CXCL8 (C-X-C motif chemokine ligand 8): ExTRI2; PMID 37919715
- ADAMTS5 (ADAM metallopeptidase with thrombospondin type 1 motif 5): ExTRI2; PMID 30071108
- WNT1 (Wnt family member 1): ExTRI2 (0 up, 4 down); PMID 33139146, 28246931, 28485721, 22052418
- ASPN (asporin): ExTRI2; PMID 28928248
- COL2A1 (collagen type II alpha 1 chain): ExTRI2 (2 up, 1 down); PMID 30071108, 33316267
- ADRB3 (adrenoceptor beta 3): ExTRI2; PMID 30873124
- CYP27B1 (cytochrome P450 family 27 subfamily B member 1): ExTRI2 (0 up, 2 down); PMID 23530237
- ALPP (alkaline phosphatase, placental): ExTRI2 (0 up, 3 down); PMID 15454089, 22436801, 31168982
- DKK1 (dickkopf Wnt signaling pathway inhibitor 1): ExTRI2 (1 up, 4 down); PMID 28842678, 38052372, 24302746, 33339872, 27230681
- TWIST1 (twist family bHLH transcription factor 1): ExTRI2; PMID 31505764

Targets with no sign in the literature, given a positive sign by the database's default rules (13):
- AHSG (alpha 2-HS glycoprotein): ExTRI2; PMID 22206666
- CA2 (carbonic anhydrase 2): ExTRI2; PMID 28928248
- CALCR (calcitonin receptor): ExTRI2; PMID 20188226
- ERBB3 (erb-b2 receptor tyrosine kinase 3): ExTRI2; PMID 20951118
- GREM1 (gremlin 1, DAN family BMP antagonist): ExTRI2; PMID 22206666
- GSK3B (glycogen synthase kinase 3 beta): ExTRI2; PMID 36685192
- IBSP (integrin binding sialoprotein): ExTRI2; PMID 38042445
- MDK (midkine): ExTRI2; PMID 22206666
- PHEX (phosphate regulating endopeptidase X-linked): ExTRI2; PMID 25030653, 21312267
- PPP3CA (protein phosphatase 3 catalytic subunit alpha): ExTRI2; PMID 20043874
- SIRT1 (sirtuin 1): ExTRI2; PMID 35609516
- TAL1 (TAL bHLH transcription factor 1, erythroid differentiation factor): ExTRI2; PMID 29863952
- USP22 (ubiquitin specific peptidase 22): ExTRI2; PMID 35356205
